Detailed view of protein secretion pathway
Dynamics of unfolded protein response in recombinant CHO cells. Kamal Prashad, et al. Cytotechnology. 2015 Mar;67(2):237-254. PMC4329310, F4

Detailed view of protein secretion pathway. On translocation of the unfolded protein into the ER, multiple chaperones help in folding, glycosylation and formation of disulfide bridges. In the event of an ER overload, accumulation of unfolded proteins leads to ER stress. Three membrane transducers, PERK, Ire1α and ATF6, are bound to GRP78 under normal conditions. ER stress leads to dissociation of GRP78 and subsequent activation of PERK and Ire1α by dimerization and phosphorylation. Activation of ATF6 is by translocation to golgi complex after dissociation from GRP78 where it is cleaved by serine proteases to an active transcription factor ATF6p50. Downstream targets of each of these pathways are shown. AARE amino acid response element; ARE anti-oxidant response element; ERSE endoplasmic reticulum stress element; ATF/CRE activating transcription factor/cAMP responsive element. Abbreviations for the genes are explained in the text

Possible Homo sapiens genes, matched automatically to the figure's text: XBP1, ATF4, EIF2A, KEAP1, UGGT1
